ZDB-PUB-190828-13
GO-CAM causal activity model. Organism: Danio rerio.
Gene products: vegfc, vegfd

Activities in causal order:
1. activity of vegfc [mutant phenotype: PMID 31452940]
   is causally upstream of, positive effect (+) step 2 (lymph vessel development) [mutant phenotype: PMID 31452940]

2. lymph vessel development
   occurs in: heart [PMID 31452940]

3. activity of vegfd [mutant phenotype: PMID 31452940]
   is causally upstream of or within, positive effect (+) step 4 (lymph vessel development) [mutant phenotype: PMID 31452940]

4. lymph vessel development
   occurs in: heart [PMID 31452940]
Other statements:
- heart
- lymph vessel development
- molecular_function
- vegfc
- vegfd